FGFR4
Organism: Homo sapiens
Protein name: Fibroblast growth factor receptor 4

Ligands in cell-cell communication lists:
FGF1 (Fibroblast growth factor 1): listed by Baccin 2019 (via LIANA), CellCall (via LIANA), CellChatDB (via LIANA), CellChatDB v2, CellPhoneDB v5, CellTalkDB, Cellinker (via LIANA), ConnectomeDB2025, EMBRACE (via LIANA), ICELLNET v2, LIANA consensus, LRdb, NicheNet v1, NicheNet v2, OmniPath ligrecextra, Pavlicev 2017, Qiao 2014, Ramilowski 2015, Raredon 2019, connectomeDB2020, iTALK; FGF signalling; secreted signaling; Signaling by Fibroblast growth factor; ligand-receptor; Growth factor: FGF family; secreted ligand; literature supported; stimulation; growth factor; FGF; PMID 4393358, 25772309, 16597617, 8663044, 10736564, 10336501, 22442730, 1709094, 11714710, 7680645, 25241761, 1385111, 33961781
FGF2 (Fibroblast growth factor 2): listed by Baccin 2019 (via LIANA), CellCall (via LIANA), CellChatDB (via LIANA), CellChatDB v2, CellPhoneDB v5, CellTalkDB, Cellinker (via LIANA), ConnectomeDB2025, EMBRACE (via LIANA), ICELLNET v2, LIANA consensus, LRdb, NicheNet v1, NicheNet v2, OmniPath ligrecextra, Pavlicev 2017, Qiao 2014, Ramilowski 2015, Raredon 2019, connectomeDB2020, iTALK; FGF signalling; secreted signaling; Signaling by Fibroblast growth factor; ligand-receptor; Growth factor: FGF family; secreted ligand; literature supported; stimulation; growth factor; FGF; PMID 4393358, 25772309, 16597617, 8663044, 8530375, 10950949, 7680645, 1385111
FGF18 (Fibroblast growth factor 18): listed by Baccin 2019 (via LIANA), CellCall (via LIANA), CellChatDB (via LIANA), CellChatDB v2, CellTalkDB, Cellinker (via LIANA), ConnectomeDB2025, EMBRACE (via LIANA), ICELLNET v2, LIANA consensus, LRdb, NicheNet v1, NicheNet v2, OmniPath ligrecextra, Pavlicev 2017, Qiao 2014, Ramilowski 2015, Raredon 2019, connectomeDB2020, iTALK; FGF signalling; secreted signaling; Growth factor: FGF family; secreted ligand; literature supported; stimulation; growth factor; FGF; PMID 4393358, 25772309, 16597617, 10751172
FGF19 (Fibroblast growth factor 19): listed by Baccin 2019 (via LIANA), CellCall (via LIANA), CellChatDB (via LIANA), CellChatDB v2, CellTalkDB, Cellinker (via LIANA), ConnectomeDB2025, EMBRACE (via LIANA), Guide to Pharmacology (via LIANA), ICELLNET v2, LIANA consensus, LRdb, NicheNet v1, NicheNet v2, OmniPath ligrecextra, Pavlicev 2017, Qiao 2014, Ramilowski 2015, connectomeDB2020, iTALK; FGF signalling; secreted signaling; Growth factor: FGF family; secreted ligand; literature supported; stimulation; growth factor; PMID 4393358, 25772309, 16597617, 14730967, 10525310, 31529503, 22442730, 19706524
FGF17 (Fibroblast growth factor 17): listed by Baccin 2019 (via LIANA), CellCall (via LIANA), CellChatDB (via LIANA), CellChatDB v2, CellTalkDB, Cellinker (via LIANA), ConnectomeDB2025, EMBRACE (via LIANA), ICELLNET v2, LIANA consensus, LRdb, NicheNet v1, NicheNet v2, OmniPath ligrecextra, Pavlicev 2017, Qiao 2014, Ramilowski 2015, connectomeDB2020, iTALK; FGF signalling; secreted signaling; Growth factor: FGF family; secreted ligand; literature supported; stimulation; growth factor; PMID 4393358, 25772309, 16597617, 10751172
FGF4 (Fibroblast growth factor 4): listed by Baccin 2019 (via LIANA), CellCall (via LIANA), CellChatDB (via LIANA), CellChatDB v2, CellTalkDB, Cellinker (via LIANA), ConnectomeDB2025, HPMR (via LIANA), ICELLNET v2, LIANA consensus, LRdb, NicheNet v1, NicheNet v2, OmniPath ligrecextra, Pavlicev 2017, Qiao 2014, Ramilowski 2015, connectomeDB2020, iTALK; FGF signalling; secreted signaling; Growth factor: FGF family; secreted ligand; literature supported; stimulation; growth factor; PMID 4393358, 25772309, 16597617, 11486033, 8663044, 1385111
FGF6 (Fibroblast growth factor 6): listed by Baccin 2019 (via LIANA), CellCall (via LIANA), CellChatDB (via LIANA), CellChatDB v2, CellTalkDB, Cellinker (via LIANA), ConnectomeDB2025, EMBRACE (via LIANA), ICELLNET v2, LIANA consensus, LRdb, NicheNet v1, NicheNet v2, OmniPath ligrecextra, Pavlicev 2017, Qiao 2014, Ramilowski 2015, connectomeDB2020, iTALK; FGF signalling; secreted signaling; Growth factor: FGF family; secreted ligand; literature supported; stimulation; growth factor; PMID 4393358, 25772309, 16597617, 1385111, 8663044
FGF8 (Fibroblast growth factor 8): listed by Baccin 2019 (via LIANA), CellCall (via LIANA), CellChatDB (via LIANA), CellChatDB v2, CellTalkDB, Cellinker (via LIANA), ConnectomeDB2025, EMBRACE (via LIANA), ICELLNET v2, LIANA consensus, LRdb, NicheNet v1, NicheNet v2, OmniPath ligrecextra, Pavlicev 2017, Qiao 2014, Ramilowski 2015, connectomeDB2020, iTALK; FGF signalling; secreted signaling; Growth factor: FGF family; secreted ligand; literature supported; growth factor; PMID 4393358, 25772309, 16597617, 11486033, 10736564, 8663044
FGF9 (Fibroblast growth factor 9): listed by Baccin 2019 (via LIANA), CellCall (via LIANA), CellChatDB (via LIANA), CellChatDB v2, CellTalkDB, Cellinker (via LIANA), ConnectomeDB2025, EMBRACE (via LIANA), ICELLNET v2, LIANA consensus, LRdb, NicheNet v1, NicheNet v2, OmniPath ligrecextra, Pavlicev 2017, Qiao 2014, Ramilowski 2015, connectomeDB2020, iTALK; FGF signalling; secreted signaling; Growth factor: FGF family; secreted ligand; inferred from the human pair; literature supported; growth factor; PMID 4393358, 25772309, 16597617, 8663044
FGF16 (Fibroblast growth factor 16): listed by Baccin 2019 (via LIANA), CellCall (via LIANA), CellChatDB (via LIANA), CellChatDB v2, CellTalkDB, Cellinker (via LIANA), ConnectomeDB2025, EMBRACE (via LIANA), ICELLNET v2, LIANA consensus, LRdb, NicheNet v1, NicheNet v2, OmniPath ligrecextra, Pavlicev 2017, Ramilowski 2015, connectomeDB2020, iTALK; FGF signalling; secreted signaling; Growth factor: FGF family; secreted ligand; literature supported; stimulation; growth factor; PMID 4393358, 25772309, 16597617
FGF5 (Fibroblast growth factor 5): listed by Baccin 2019 (via LIANA), CellCall (via LIANA), CellChatDB (via LIANA), CellChatDB v2, CellTalkDB, Cellinker (via LIANA), ConnectomeDB2025, EMBRACE (via LIANA), ICELLNET v2, LIANA consensus, LRdb, NicheNet v1, NicheNet v2, OmniPath ligrecextra, Qiao 2014, Ramilowski 2015, connectomeDB2020, iTALK; FGF signalling; secreted signaling; Growth factor: FGF family; secreted ligand; literature supported; growth factor; PMID 4393358, 25772309, 16597617, 1385111, 8663044
FGF20 (Fibroblast growth factor 20): listed by Baccin 2019 (via LIANA), CellCall (via LIANA), CellChatDB (via LIANA), CellChatDB v2, CellTalkDB, Cellinker (via LIANA), ConnectomeDB2025, EMBRACE (via LIANA), ICELLNET v2, LIANA consensus, LRdb, NicheNet v1, NicheNet v2, OmniPath ligrecextra, Ramilowski 2015, connectomeDB2020, iTALK; FGF signalling; secreted signaling; Growth factor: FGF family; secreted ligand; literature supported; predicted; stimulation; growth factor; PMID 4393358, 25772309, 26198319, 32196115, 15621532, 16597617
FGF23 (Fibroblast growth factor 23): listed by Baccin 2019 (via LIANA), CellCall (via LIANA), CellChatDB (via LIANA), CellChatDB v2, CellTalkDB, Cellinker (via LIANA), ConnectomeDB2025, EMBRACE (via LIANA), ICELLNET v2, LIANA consensus, LRdb, NicheNet v1, NicheNet v2, OmniPath ligrecextra, Ramilowski 2015, connectomeDB2020, iTALK; FGF signalling; secreted signaling; Growth factor: FGF family; secreted ligand; literature supported; stimulation; growth factor; PMID 4393358, 25772309, 16597617, 16081635, 37286607
FGF3 (Fibroblast growth factor 3): listed by Baccin 2019 (via LIANA), CellCall (via LIANA), CellTalkDB, Cellinker (via LIANA), EMBRACE (via LIANA), LIANA consensus, LRdb, NicheNet v1, NicheNet v2, OmniPath ligrecextra, Qiao 2014, Ramilowski 2015, connectomeDB2020, iTALK; secreted ligand; literature supported; predicted; growth factor; PMID 8663044
FGF21 (Fibroblast growth factor 21): listed by Baccin 2019 (via LIANA), CellCall (via LIANA), CellTalkDB, Cellinker (via LIANA), ConnectomeDB2025, LIANA consensus, LRdb, NicheNet v1, NicheNet v2, OmniPath ligrecextra, Ramilowski 2015, connectomeDB2020, iTALK; secreted ligand; literature supported; predicted; stimulation; growth factor; PMID 22442730, 16597617
FGF7 (Fibroblast growth factor 7): listed by CellCall (via LIANA), CellTalkDB, Cellinker (via LIANA), EMBRACE (via LIANA), LIANA consensus, LRdb, NicheNet v1, NicheNet v2, OmniPath ligrecextra, Qiao 2014, Ramilowski 2015, iTALK; literature supported; predicted; growth factor; PMID 7680645
FGF13 (Fibroblast growth factor 13): listed by CellTalkDB, EMBRACE (via LIANA), LIANA consensus, LRdb, NicheNet v1, NicheNet v2, OmniPath ligrecextra, Pavlicev 2017, Ramilowski 2015, iTALK; putative; growth factor; PMID 16597617
FGF14 (Fibroblast growth factor 14): listed by CellTalkDB, EMBRACE (via LIANA), LRdb, NicheNet v1, NicheNet v2, OmniPath ligrecextra, Pavlicev 2017, Qiao 2014, Ramilowski 2015, iTALK; putative; growth factor; PMID 16597617
FGF11 (Fibroblast growth factor 11): listed by CellTalkDB, EMBRACE (via LIANA), LRdb, NicheNet v1, NicheNet v2, OmniPath ligrecextra, Pavlicev 2017, Ramilowski 2015, iTALK; putative; growth factor; PMID 16597617
FGF12 (Fibroblast growth factor 12): listed by CellTalkDB, EMBRACE (via LIANA), LRdb, NicheNet v1, NicheNet v2, OmniPath ligrecextra, Pavlicev 2017, Ramilowski 2015, iTALK; putative; growth factor; PMID 16597617
FGF10 (Fibroblast growth factor 10): listed by EMBRACE (via LIANA), NicheNet v1, NicheNet v2, OmniPath ligrecextra, Pavlicev 2017, Ramilowski 2015, iTALK; putative; growth factor
KL (Klotho): listed by NicheNet v1, NicheNet v2, OmniPath ligrecextra; predicted; PMID 37286607
GPC3 (Glypican-3): listed by Cellinker (via LIANA), NicheNet v2
LAIR2 (Leukocyte-associated immunoglobulin-like receptor 2): listed by Cellinker (via LIANA), NicheNet v2
LRRTM2 (Leucine-rich repeat transmembrane neuronal protein 2): listed by Cellinker (via LIANA), NicheNet v2
PSG7 (Pregnancy-specific beta-1-glycoprotein 7): listed by Cellinker (via LIANA), NicheNet v2
PSG9 (Pregnancy-specific beta-1-glycoprotein 9): listed by Cellinker (via LIANA), NicheNet v2
SDC2 (Syndecan-2): listed by CellPhoneDB v5, ICELLNET v2; ligand-receptor; Growth factor: FGF family; PMID 35922511
24-Epibrassinolide: listed by MetaLinksDB; metabolite binding; score 339
BMP2 (Bone morphogenetic protein 2): listed by NicheNet v1; predicted
BMP4 (Bone morphogenetic protein 4): listed by NicheNet v1; predicted
CDH2 (Cadherin-2): listed by NicheNet v1; predicted
D-Mannose: listed by MetaLinksDB; metabolite binding; score 439
EPHA4 (Ephrin type-A receptor 4): listed by NicheNet v2
FAM3B (Protein FAM3B): listed by ConnectomeDB2025; PMID 33975953
Fumaric acid: listed by MetaLinksDB; metabolite binding; score 428
GPC4 (Glypican-4): listed by Cellinker (via LIANA)
GPC6 (Glypican-6): listed by NicheNet v2
HGF (Hepatocyte growth factor): listed by CellCall (via LIANA)
IL17RD (Interleukin-17 receptor D): listed by OmniPath ligrecextra; inhibition
KLB (Beta-klotho): listed by OmniPath ligrecextra; stimulation
L-2,4-diaminobutyric acid: listed by MetaLinksDB; metabolite binding; score 428
MCAM (Cell surface glycoprotein MUC18): listed by NicheNet v2
NRXN2 (Neurexin-2): listed by NicheNet v2
NRXN3 (Neurexin-3): listed by NicheNet v2
OSGIN1 (Oxidative stress-induced growth inhibitor 1): listed by NicheNet v1; predicted
PIK3CB (Phosphatidylinositol 4,5-bisphosphate 3-kinase catalytic subunit beta isoform): listed by NicheNet v1; predicted
SCGB3A1 (Secretoglobin family 3A member 1): listed by NicheNet v1; predicted
SIGLEC15 (Sialic acid-binding Ig-like lectin 15): listed by NicheNet v2
TGFBR3 (Transforming growth factor beta receptor type 3): listed by ICELLNET v2; Growth factor: FGF family; PMID 35922511
beta-Sitostenone: listed by MetaLinksDB; metabolite binding; score 428